MNXR115308: N-acetylglucosamine-6-sulfatase

Reaction: H(+) + sulfate + a [heparan sulfate]-N-acetyl-alpha-D-glucosamine = [heparan sulfate]-alpha-N-acetyl-D-glucosamine 6-O-sulfate + H2O
Mass and charge balanced.
Compounds:
- H(+) (MNXM1; mnx:PROTON), H, charge 1, SMILES [H+]
- sulfate (MNXM58; chebi:16189), O4S, charge -2, SMILES O=S(=O)([O-])[O-]
- a [heparan sulfate]-N-acetyl-alpha-D-glucosamine (MNXM740920; metacycM:Heparan-NAc-Glc), C8H13NO6*2, charge 0, SMILES [*]O[C@H]1O[C@H](CO)[C@@H](O[*])[C@H](O)[C@H]1NC(C)=O
- [heparan sulfate]-alpha-N-acetyl-D-glucosamine 6-O-sulfate (MNXM727175; metacycM:Heparan-NAc-Glc-6S), C8H12NO9S*2, charge -1, SMILES [*]O[C@H]1O[C@H](COS(=O)(=O)[O-])[C@@H](O[*])[C@H](O)[C@H]1NC(C)=O
- H2O (WATER; mnx:WATER), H2O, charge 0, SMILES [H]O[H]
EC numbers: 3.1.6.14 (N-acetylglucosamine-6-sulfatase)

The same reaction in each source database:
- MetaCyc 3.1.6.14-RXN: [heparan sulfate]-alpha-N-acetyl-D-glucosamine 6-O-sulfate + H2O => a [heparan sulfate]-N-acetyl-alpha-D-glucosamine + sulfate + H+
- MetaCyc RXN-11570: [keratan sulfate]-alpha-N-acetyl-D-glucosamine 6-O-sulfate + H2O => [keratan sulfate]-alpha-N-acetyl-D-glucosamine + sulfate + H+
